MNXR148763: acetyl-CoA:polysialic-acid O-acetyltransferase

Reaction: acetyl-CoA + alpha-2,8-Linked polymer of sialic acid = CoA + Polysialic acid acetylated at O-7
Mass and charge balanced.
Compounds:
- acetyl-CoA (MNXM1104266; chebi:57288), C23H34N7O17P3S, charge -4, SMILES CC(=O)SCCNC(=O)CCNC(=O)[C@H](O)C(C)(C)COP(=O)([O-])OP(=O)([O-])OC[C@H]1O[C@@H](N2C=NC3=C2N=CN=C3N)[C@H](O)[C@@H]1OP(=O)([O-])[O-]
- alpha-2,8-Linked polymer of sialic acid (MNXM731448; keggC:C04466), C10H14NO8*3, charge 0, SMILES [*]O[C@]1(C(=O)O)C[C@H](O)[C@@H](NC([*])=O)[C@H](C(O)[C@H]([*])CO)O1
- CoA (MNXM727276; chebi:57287), C21H32N7O16P3S, charge -4, SMILES CC(C)(COP(=O)([O-])OP(=O)([O-])OC[C@H]1O[C@@H](N2C=NC3=C2N=CN=C3N)[C@H](O)[C@@H]1OP(=O)([O-])[O-])[C@@H](O)C(=O)NCCC(=O)NCCS
- Polysialic acid acetylated at O-7 (MNXM731452; chebi:8323), C12H16NO9*3, charge 0, SMILES [*]O[C@]1(C(=O)O)C[C@H](O)[C@@H](NC([*])=O)[C@H](C(OC(C)=O)[C@H]([*])CO)O1
EC numbers: 2.3.1.136 (polysialic-acid O-acetyltransferase)

The same reaction in each source database:
- KEGG R04484 (acetyl-CoA:polysialic-acid O-acetyltransferase): Acetyl-CoA + alpha-2,8-Linked polymer of sialic acid <=> CoA + Polysialic acid acetylated at O-7
